aurantio-obtusin
Homo sapiens, Comparative Toxicogenomics Database, MeSH C000595611

Aurantio-obtusin results in increased expression of protein:
- ACSL4, BAX (PMID 35995123)

Aurantio-obtusin results in decreased activity of protein:
- SLC22A6, SLC22A8 (PMID 29045746)

Aurantio-obtusin results in decreased expression of protein:
- BCL2 (PMID 35995123)

Aurantio-obtusin results in increased phosphorylation of protein:
- CREBBP (PMID 35995123)

Interactions in context:
- aurantio-obtusin inhibits the reaction [ABCB11 protein results in increased transport of Taurodeoxycholic Acid] (PMID 35101544)
- aurantio-obtusin results in increased expression of and results in increased cleavage of CASP3 protein (PMID 35995123)
- aurantio-obtusin inhibits the reaction [Bleomycin results in increased secretion of IL6 protein] (PMID 28299617)

Effects on cell and tissue processes:
- aurantio-obtusin results in increased apoptotic mitochondrial changes, in Liver (PMID 35995123)
- aurantio-obtusin results in increased cytochrome c biosynthetic process, in Liver (PMID 35995123)
- aurantio-obtusin results in increased detection of oxidative stress, in Liver (PMID 35995123)
- aurantio-obtusin results in increased positive regulation of cAMP-dependent protein kinase activity, in Liver (PMID 35995123)
- aurantio-obtusin results in increased positive regulation of ferroptosis, in Liver (PMID 35995123)
- aurantio-obtusin results in increased positive regulation of mitochondrial depolarization, in Liver (PMID 35995123)
- aurantio-obtusin results in increased positive regulation of reactive oxygen species biosynthetic process, in Liver (PMID 35995123)
